Peptidoglycan recycling in Escherichia coli (strain SE11)

Class: Cell wall biogenesis

Member: Anhydro-N-acetylmuramic acid kinase, gene anmK (ECSE_1763), UniProt B6IB79, EC 2.7.1.170
  1,6-anhydro-N-acetyl-beta-muramate + ATP + H2O = N-acetyl-D-muramate 6-phosphate + ADP + H(+) [RHEA:24952]
  Function: Catalyzes the specific phosphorylation of 1,6-anhydro-N-acetylmuramic acid (anhMurNAc) with the simultaneous cleavage of the 1,6-anhydro ring, generating MurNAc-6-P. Is required for the utilization of anhMurNAc either imported from the medium or derived from its own cell wall murein, and thus plays a role in cell wall recycling.
  Evidence for the pathway: by sequence model
Member: N-acetylmuramic acid 6-phosphate etherase, gene murQ (ECSE_2718), UniProt B6I504, EC 4.2.1.126
  N-acetyl-D-muramate 6-phosphate + H2O = N-acetyl-D-glucosamine 6-phosphate + (R)-lactate [RHEA:26410]
  Function: Specifically catalyzes the cleavage of the D-lactyl ether substituent of MurNAc 6-phosphate, producing GlcNAc 6-phosphate and D-lactate. Together with AnmK, is also required for the utilization of anhydro-N-acetylmuramic acid (anhMurNAc) either imported from the medium or derived from its own cell wall murein, and thus plays a role in cell wall recycling.
  Evidence for the pathway: by sequence model
Member: N-acetyl-D-glucosamine kinase, gene nagK (ECSE_1184), UniProt B6I9J7, EC 2.7.1.59
  N-acetyl-D-glucosamine + ATP = N-acetyl-D-glucosamine 6-phosphate + ADP + H(+) [RHEA:17417]
  Evidence for the pathway: by sequence model
Member: Beta-hexosaminidase, gene nagZ (ECSE_1172), UniProt B6I9I5, EC 3.2.1.52
  Hydrolysis of terminal non-reducing N-acetyl-D-hexosamine residues in N-acetyl-beta-D-hexosaminides.
  Location: Cytoplasm
  Evidence for the pathway: by sequence model
